MNXR103738: RE2862

Reaction: 20-hydroperoxy-H4-neuroprostane + 4 16-peroxy-docosahexaenoate + 2 H2O = 5 (4Z,7Z,10Z,13Z,16Z,19Z)-docosahexaenoate + 7 O2
Not balanced or not checked.
Compounds:
- 20-hydroperoxy-H4-neuroprostane (MNXM163661; biggM:CE6451), C22H31O6, charge -1, SMILES CCC(/C=C/[C@H]1C2CC(OO2)[C@H]1C/C=C\C/C=C\C/C=C\CCC(=O)[O-])OO
- 16-peroxy-docosahexaenoate (MNXM164063; biggM:CE6438), C22H31O4, charge -1, SMILES CC/C=C/C=C/C(C/C=C/C/C=C/C/C=C/C/C=C/CCC(=O)[O-])OO
- H2O (WATER; mnx:WATER), H2O, charge 0, SMILES [H]O[H]
- (4Z,7Z,10Z,13Z,16Z,19Z)-docosahexaenoate (MNXM7161; chebi:77016), C22H31O2, charge -1, SMILES CC/C=C\C/C=C\C/C=C\C/C=C\C/C=C\C/C=C\CCC(=O)[O-]
- O2 (MNXM735438; chebi:15379), O2, charge 0, SMILES O=O

The same reaction in each source database:
- BiGG RE2862C (RE2862): 2 H2O H2O + 4 16-peroxy-docosahexaenoate + 20-hydroperoxy-H4-neuroprostane = 7 O2 O2 + 5 Cervonic acid, C22:6 n-3
